Pathway: 7-cyano-7-deazaguanine biosynthesis
Organism: Xylella fastidiosa (strain Temecula1 / ATCC 700964)

Class: Purine metabolism

Member: 7-cyano-7-deazaguanine synthase, gene queC (PD_0945), UniProt Q87CW1, EC 6.3.4.20
  7-carboxy-7-carbaguanine + NH4(+) + 2 ATP => 7-cyano-7-carbaguanine + 2 AMP + 2 diphosphate + 2 H(+) [RHEA:27982]
  7-carboxy-7-carbaguanine + ATP + H(+) => 7-carboxyadenylyl-7-carbaguanine + diphosphate [RHEA:85175]
  7-carboxyadenylyl-7-carbaguanine + NH4(+) => 7-amido-7-carbaguanine + AMP + 2 H(+) [RHEA:85179]
  7-amido-7-carbaguanine + ATP => 7-iminomethyladenylyl-7-carbaguanine + diphosphate [RHEA:85183]
  7-iminomethyladenylyl-7-carbaguanine => 7-cyano-7-carbaguanine + AMP + H(+) [RHEA:85187]
  Cofactors: Zn(2+)
  Function: Catalyzes the ATP-dependent conversion of 7-carboxy-7-deazaguanine (CDG) to 7-cyano-7-deazaguanine (preQ(0)).
  Evidence for the pathway: by sequence model
